Pathway figure: Biphasic Regulation of the NADPH Oxidase by HGF/c-Met Signaling Pathway in Primary Mouse Hepatocytes
Paper: Biphasic Regulation of the NADPH Oxidase by HGF/c-Met Signaling Pathway in Primary Mouse Hepatocytes. Denise Clavijo-Cornejo, et al. Biochimie. ;95(6):1177-1184. PMC3646903, F6a

Caption: Proposed mechanisms of HGF/c-Met-induced NADPH oxidase regulation. (A) post-translational regulation. HGF treatment induces the release of p22 from c-Met-p22 interaction leading to NADPH oxidase assembling and activation. In addition HGF/c-Met activates PKCδ which can phosphorylate Nrf2 and enable NAPDH oxidase activity. Once activated, Nrf2 translocates to the nucleus to drive the expression of survival genes such as NAD(P)H quinone oxidoreductase (NQO1) or γ-glutamylcysteine synthetase (γ-GCS). Transcriptional regulation. (B) In the absent of HGF/c-Met stimulus, NADPH oxidase is functional and can be used by cytotoxic factors such as transforming growth factor beta (TGFβ) to induce cell death. (C) The sustained HGF stimulus leads to the transcriptional repression of NADPH oxidase subunits; this effect could abrogate the cytotoxic action of TGFβ resulting in a survival response.
